EC 1.1.1.21: aldose reductase (BRENDA) (part 12 of 17)
Reaction: alditol + NAD(P)+ = aldose + NAD(P)H + H+
IC50 in Rattus norvegicus: 0.000494 mM for 2-(3-((4-fluorophenyl)amino)-2-oxoquinoxalin-1(2H)-yl)acetic acid (pH 6.2, 30°C, ALR2) [Yang 2012]; 0.000987 mM for 2-(2-oxo-3-((3,4,5-trifluorophenyl)amino)quinoxalin-1(2H)-yl)acetic acid (pH 6.2, 30°C, ALR2) [Yang 2012]; 0.001204 mM for 2-(3-((2,4-difluorophenyl)amino)-2-oxoquinoxalin-1(2H)-yl)acetic acid (pH 6.2, 30°C, ALR2) [Yang 2012]; 0.00011 mM for epalrestat (pH and temperature not specified in the publication) [Zheng 2012a]; 0.00535 mM for tizoxanide (pH and temperature not specified in the publication) [Zheng 2012a]; 0.00822 mM for nitazoxanide (pH and temperature not specified in the publication) [Zheng 2012a]; 0.000431 mM for N-[2-(2-thienyl)ethyl]-N-[(3-nitrophenyl)sulfonyl]glycine (pH 6.2, 30°C, ALR2) [Ramunno 2012]; 0.0011 mM for N-(2-phenylethyl)-N-[(3-nitrophenyl)sulfonyl]glycine (pH 6.2, 30°C, ALR2) [Ramunno 2012]; 0.0012 mM for N-[2-(2-thienyl)ethyl]-N-[(1,10-biphenyl)-4-sulfonyl]glycine (pH 7.2, 37°C, ALR1) [Ramunno 2012]; 0.0022 mM for N-[2-(2-thienyl)ethyl]-N-[(2-fluoro-4-bromophenyl)sulfonyl]glycine (pH 6.2, 30°C, ALR2) [Ramunno 2012]; 0.0036 mM for N-(2-phenylethyl)-N-[(4-bromophenyl)sulfonyl]glycine (pH 6.2, 30°C, ALR2) [Ramunno 2012]; 0.00427 mM for N-[2-(2-thienyl)ethyl]-N-[(2-naphthalenyl)sulfonyl]glycine (pH 6.2, 30°C, ALR2) [Ramunno 2012]; 0.0046 mM for N-[2-(2-thienyl)ethyl]-N-[(4-bromophenyl)sulfonyl]glycine (pH 6.2, 30°C, ALR2) [Ramunno 2012]; 0.0055 mM for N-(2-phenylethyl)-N-[(2-fluoro-4-bromophenyl)sulfonyl]glycine (pH 6.2, 30°C, ALR2) [Ramunno 2012]; 0.0055 mM for N-benzyl-N-[(3-nitrophenyl)sulfonyl]glycine (pH 6.2, 30°C, ALR2) [Ramunno 2012]; 0.0059 mM for N-[2-(2-thienyl)ethyl]-N-[(2-naphthalenyl)sulfonyl]glycine (pH 7.2, 37°C, ALR1) [Ramunno 2012]; 0.0065 mM for N-benzyl-N-[(2-naphthalenyl)sulfonyl]glycine (pH 6.2, 30°C, ALR2) [Ramunno 2012]; 0.0076 mM for N-[2-(2-thienyl)ethyl]-N-[(3-nitrophenyl)sulfonyl]glycine (pH 7.2, 37°C, ALR1) [Ramunno 2012]; 0.0083 mM for N-benzyl-N-[(2-naphthalenyl)sulfonyl]glycine (pH 7.2, 37°C, ALR1) [Ramunno 2012]; 0.0104 mM for N-(2-phenylethyl)-N-[(3-nitrophenyl)sulfonyl]glycine (pH 7.2, 37°C, ALR1) [Ramunno 2012]; 0.0108 mM for N-[2-(2-thienyl)ethyl]-N-[(4-fluorophenyl)sulfonyl]glycine (pH 6.2, 30°C, ALR2) [Ramunno 2012]; 0.0119 mM for N-[2-(2-thienyl)ethyl]-N-[(4-nitrophenyl)sulfonyl]glycine (pH 6.2, 30°C, ALR2) [Ramunno 2012]; 0.0124 mM for N-[2-(2-thienyl)ethyl]-N-[(1-naphthalenyl)sulfonyl]glycine (pH 6.2, 30°C, ALR2) [Ramunno 2012]; 0.0133 mM for N-[2-(2-thienyl)ethyl]-N-[(5-dimethylamino-1 naphthalenyl)sulfonyl]glycine (pH 6.2, 30°C, ALR2) [Ramunno 2012]
IC50 in Rattus norvegicus: 0.0147 mM for N-[2-(2-thienyl)ethyl]-N-[(1-naphthalenyl)sulfonyl]glycine (pH 7.2, 37°C, ALR1) [Ramunno 2012]; 0.016 mM for N-[2-(2-thienyl)ethyl]-N-[(5-dimethylamino-1-naphthalenyl)sulfonyl]glycine (pH 7.2, 37°C, ALR1) [Ramunno 2012]; 0.017 mM for epalrestat (pH 6.2, 30°C, ALR2) [Ramunno 2012]; 0.0173 mM for N-benzyl-N-[(4-nitrophenyl)sulfonyl]glycine (pH 6.2, 30°C, ALR2) [Ramunno 2012]; 0.018 mM for N-benzyl-N-[(2-fluoro-4-bromophenyl)sulfonyl]glycine (pH 6.2, 30°C, ALR2) [Ramunno 2012]; 0.0188 mM for S12728 (pH 6.2, 30°C, ALR2) [Ramunno 2012]; 0.021 mM for N-(2-phenylethyl)-N-[(4-nitrophenyl)sulfonyl]glycine (pH 6.2, 30°C, ALR2) [Ramunno 2012]; 0.0224 mM for N-[2-(2-thienyl)ethyl]-N-[(4-chlorophenyl)sulfonyl]glycine (pH 6.2, 30°C, ALR2) [Ramunno 2012]; 0.0234 mM for N-benzyl-N-[(4-chlorophenyl)sulfonyl]glycine (pH 6.2, 30°C, ALR2) [Ramunno 2012]; 0.0248 mM for N-benzyl-N-[(4-methylphenyl)sulfonyl]glycine (pH 6.2, 30°C, ALR2) [Ramunno 2012]; 0.0265 mM for N-[2-(2-thienyl)ethyl]-N-[(1,10-biphenyl)-4-sulfonyl]glycine (pH 6.2, 30°C, ALR2) [Ramunno 2012]; 0.029 mM for N-benzyl-N-[(4-fluorophenyl)sulfonyl]glycine (pH 6.2, 30°C, ALR2) [Ramunno 2012]; 0.0339 mM for N-benzyl-N-[(4-fluorophenyl)sulfonyl]glycine (pH 7.2, 37°C, ALR1) [Ramunno 2012]; 0.0454 mM for N-(2-phenylethyl)-N-[(4-chlorophenyl)sulfonyl]glycine (pH 6.2, 30°C, ALR2) [Ramunno 2012]; 0.0471 mM for N-(2-phenylethyl)-N-[(4-fluorophenyl)sulfonyl]glycine (pH 6.2, 30°C, ALR2) [Ramunno 2012]; 0.0525 mM for N-[2-(2-thienyl)ethyl]-N-[(4-trifluoromethylphenyl)sulfonyl]glycine (pH 7.2, 37°C, ALR1) [Ramunno 2012]; 0.0576 mM for N-[2-(2-thienyl)ethyl]-N-[(2-fluoro-4-bromophenyl)sulfonyl]glycine (pH 7.2, 37°C, ALR1) [Ramunno 2012]; 0.0578 mM for N-[2-(2-thienyl)ethyl]-N-[(4-bromophenyl)sulfonyl]glycine (pH 7.2, 37°C, ALR1) [Ramunno 2012]; 0.0612 mM for N-[2-(2-thienyl)ethyl]-N-[(4-fluorophenyl)sulfonyl]glycine (pH 7.2, 37°C, ALR1) [Ramunno 2012]; 0.0659 mM for N-(2-phenylethyl)-N-[(2-fluoro-4-bromophenyl)sulfonyl]glycine (pH 7.2, 37°C, ALR1) [Ramunno 2012]; 0.0683 mM for N-(2-phenylethyl)-N-[(4-trifluoromethylphenyl)sulfonyl]glycine (pH 6.2, 30°C, ALR2) [Ramunno 2012]; 0.0704 mM for N-benzyl-N-[(4-bromophenyl)sulfonyl]glycine (pH 6.2, 30°C, ALR2) [Ramunno 2012]; 0.0732 mM for N-[2-(2-thienyl)ethyl]-N-[(4-trifluoromethylphenyl)sulfonyl]glycine (pH 6.2, 30°C, ALR2) [Ramunno 2012]; 0.0745 mM for N-(2-phenylethyl)-N-[(4-fluorophenyl)sulfonyl]glycine (pH 7.2, 37°C, ALR1) [Ramunno 2012]; 0.0747 mM for N-benzyl-N-[(4-trifluoromethylphenyl)sulfonyl]glycine (pH 6.2, 30°C, ALR2) [Ramunno 2012]
IC50 in Rattus norvegicus: 0.0804 mM for N-benzyl-N-[(2-fluoro-4-bromophenyl)sulfonyl]glycine (pH 7.2, 37°C, ALR1) [Ramunno 2012]; 0.0847 mM for N-(2-phenylethyl)-N-[(4-methylphenyl)sulfonyl]glycine (pH 6.2, 30°C, ALR2) [Ramunno 2012]; 0.0847 mM for N-[2-(2-thienyl)ethyl]-N-[(4-nitrophenyl)sulfonyl]glycine (pH 7.2, 37°C, ALR1) [Ramunno 2012]; 0.0881 mM for N-benzyl-N-[(3-nitrophenyl)sulfonyl]glycine (pH 7.2, 37°C, ALR1) [Ramunno 2012]; 0.094 mM for epalrestat (pH 7.2, 37°C, ALR1) [Ramunno 2012]; 0.000032 mM for 2-(7-fluoro-3-(2,4-dihydroxyphenyl)-2-oxoquinoxalin-1(2H)-yl)-acetic acid (pH 6.2, 30°C) [Qin 2015]; 0.000056 mM for 2-(7-fluoro-3-(4-chlorothiophenoxy)-2-oxoquinoxalin-1(2H)-yl)-acetic acid (pH 6.2, 30°C) [Qin 2015]; 0.00006 mM for 2-(6-fluoro-3-(2,4-dihydroxyphenyl)-2-oxoquinoxalin-1(2H)-yl)-acetic acid (pH 6.2, 30°C) [Qin 2015]; 0.000069 mM for 2-(7-chloro-3-(2,4-dihydroxyphenyl)-2-oxoquinoxalin-1(2H)-yl)-acetic acid (pH 6.2, 30°C) [Qin 2015]; 0.000084 mM for epalrestat (pH 6.2, 30°C) [Qin 2015]; 0.000091 mM for 2-(7-bromo-3-(2,4-dihydroxyphenyl)-2-oxoquinoxalin-1(2H)-yl)-acetic acid (pH 6.2, 30°C) [Qin 2015]; 0.000095 mM for 2-(6-chloro-3-(2,4-dihydroxyphenyl)-2-oxoquinoxalin-1(2H)-yl)-acetic acid (pH 6.2, 30°C) [Qin 2015]; 0.000139 mM for 2-(6-bromo-3-(2,4-dihydroxyphenyl)-2-oxoquinoxalin-1(2H)-yl)-acetic acid (pH 6.2, 30°C) [Qin 2015]; 0.00014 mM for [2-oxo-3-(2-phenylethyl)quinoxalin-1(2H)-yl]acetic acid (pH 6.2, 30°C) [Qin 2015]; 0.000153 mM for [7-fluoro-3-[(E)-2-(4-hydroxyphenyl)ethenyl]-2-oxoquinoxalin-1(2H)-yl]acetic acid (pH 6.2, 30°C) [Qin 2015]; 0.000158 mM for 2-(7-chloro-3-(4-chlorothiophenoxy)-2-oxoquinoxalin-1(2H)-yl)-acetic acid (pH 6.2, 30°C) [Qin 2015]; 0.00018 mM for [3-[(E)-2-(4-hydroxyphenyl)ethenyl]-2-oxoquinoxalin-1(2H)-yl]acetic acid (pH 6.2, 30°C) [Qin 2015]; 0.00019 mM for 2-(7-fluoro-3-(4-bromothiophenoxy)-2-oxoquinoxalin-1(2H)-yl)-acetic acid (pH 6.2, 30°C) [Qin 2015]; 0.000238 mM for 2-(7-chloro-3-(2-benzothiophene)-2-oxoquinoxalin-1(2H)-yl)-acetic acid (pH 6.2, 30°C) [Qin 2015]; 0.00027 mM for 2-(3-(4-chlorothiophenoxy)-2-oxoquinoxalin-1(2H)-yl)acetic acid (pH 6.2, 30°C) [Qin 2015]; 0.000296 mM for 2-(3-(4-bromothiophenoxy)-2-oxoquinoxalin-1(2H)-yl)acetic acid (pH 6.2, 30°C) [Qin 2015]; 0.000319 mM for 2-(6-bromo-3-(4-bromothiophenoxy)-2-oxoquinoxalin-1(2H)-yl)-acetic acid (pH 6.2, 30°C) [Qin 2015]; 0.000326 mM for 2-(7-chloro-3-(4-bromothiophenoxy)-2-oxoquinoxalin-1(2H)-yl)-acetic acid (pH 6.2, 30°C) [Qin 2015]; 0.000368 mM for 2-(7-bromo-3-(3-indolyl)-2-oxoquinoxalin-1(2H)-yl)acetic acid (pH 6.2, 30°C) [Qin 2015]
IC50 in Rattus norvegicus: 0.000395 mM for 2-(7-bromo-3-(4-chlorothiophenoxy)-2-oxoquinoxalin-1(2H)-yl)-acetic acid (pH 6.2, 30°C) [Qin 2015]; 0.0004 mM for 2-(3-(2,4-dihydroxyphenyl)-2-oxoquinoxalin-1(2H)-yl)acetic acid (pH 6.2, 30°C) [Qin 2015]; 0.000419 mM for [3-[(E)-2-(4-hydroxy-3-methoxyphenyl)ethenyl]-2-oxoquinoxalin-1(2H)-yl]acetic acid (pH 6.2, 30°C) [Qin 2015]; 0.00042 mM for 2-(3-thiophenoxy-2-oxoquinoxalin-1(2H)-yl)acetic acid (pH 6.2, 30°C) [Qin 2015]; 0.000467 mM for 2-(7-bromo-3-(4-bromothiophenoxy)-2-oxoquinoxalin-1(2H)-yl)-acetic acid (pH 6.2, 30°C) [Qin 2015]; 0.000468 mM for 2-(3-phenoxy-2-oxoquinoxalin-1(2H)-yl)acetic acid (pH 6.2, 30°C) [Qin 2015]; 0.000639 mM for 2-(3-(3-indolyl)-2-oxoquinoxalin-1(2H)-yl)acetic acid (pH 6.2, 30°C) [Qin 2015]; 0.00065 mM for [7-fluoro-3-[2-(4-hydroxyphenyl)ethyl]-2-oxoquinoxalin-1(2H)-yl]acetic acid (pH 6.2, 30°C) [Qin 2015]; 0.0008 mM for [3-[2-(4-hydroxyphenyl)ethyl]-2-oxoquinoxalin-1(2H)-yl]acetic acid (pH 6.2, 30°C) [Qin 2015]; 0.00082 mM for [2-oxo-3-[(Z)-2-phenylethenyl]quinoxalin-1(2H)-yl]acetic acid (pH 6.2, 30°C) [Qin 2015]; 0.00087 mM for 2-(7-fluoro-3-(4-fluorophenyl)-2-oxoquinoxalin-1(2H)-yl)acetic acid (pH 6.2, 30°C) [Qin 2015]; 0.00111 mM for (3-benzyl-2-oxoquinoxalin-1(2H)-yl)acetic acid (pH 6.2, 30°C) [Qin 2015]; 0.00152 mM for 2-(7-chloro-3-(4-fluorophenyl)-2-oxoquinoxalin-1(2H)-yl)acetic acid (pH 6.2, 30°C) [Qin 2015]; 0.00213 mM for 2-(3,7-bis(4-fluorophenyl)-2-oxoquinoxalin-1(2H)-yl)acetic acid (pH 6.2, 30°C) [Qin 2015]; 0.00334 mM for 2-(7-(4-fluorobenzyl)-3-(2,4-dihydroxyphenyl)-2-oxoquinoxalin-1(2H)-yl)acetic acid (pH 6.2, 30°C) [Qin 2015]; 0.00338 mM for 2-(3-(4-fluorophenyl)-2-oxoquinoxalin-1(2H)-yl)acetic acid (pH 6.2, 30°C) [Qin 2015]; 0.00418 mM for [3-[(E)-2-(4-methoxyphenyl)ethenyl]-2-oxoquinoxalin-1(2H)-yl]acetic acid (pH 6.2, 30°C) [Qin 2015]; 0.00598 mM for 2-(3-phenyl-2-oxoquinoxalin-1(2H)-yl)acetic acid (pH 6.2, 30°C) [Qin 2015]; 259 mM for 2-(3-(4-hydroxyphenyl)-2-oxoquinoxalin-1(2H)-yl)acetic acid (pH 6.2, 30°C) [Qin 2015]; IC50 values and 95% confidence intervals of flavonoids from Litsea japonica on advanced glycation end products formation, IC50 values of 0.0074-0.072 mM, overview [Lee 2016]; 0.00004 mM for 2-(4-((E)-5-((3-(3-fluorophenyl)-1-phenyl-1H-pyrazol-4-yl)methylene)4-oxo-2-thioxothiazolidin-3-yl)benzamido)acetic acid (37°C, pH not specified in the publication) [Celestina 2020]; 0.00006 mM for 2-(4-((E)-4-oxo-5-((1-phenyl-3-m-tolyl-1H-pyrazol-4-yl)methylene)-2-thioxothiazolidin-3-yl)benzamido)acetic acid (37°C, pH not specified in the publication) [Celestina 2020]
IC50 in Rattus norvegicus: 0.00008 mM for 2-(4-((E)-5-((3-(3-nitrophenyl)-1-phenyl-1H-pyrazol-4-yl)methylene)-4-oxo-2-thioxothiazolidin-3-yl)benzamido)acetic acid (37°C, pH not specified in the publication) [Celestina 2020]; 0.00036 mM for 2-(4-((E)-5-((3-(4-fluorophenyl)-1-phenyl-1H-pyrazol-4-yl)methylene)-4-oxo-2-thioxothiazolidin-3-yl)benzamido)acetic acid (37°C, pH not specified in the publication) [Celestina 2020]; 0.00064 mM for 2-(4-((E)-4-oxo-5-((1-phenyl-3-p-tolyl-1H-pyrazol-4-yl)methylene)-2-thioxothiazolidin-3-yl)benzamido)acetic acid (37°C, pH not specified in the publication) [Celestina 2020]; 0.00076 mM for 2-(4-((E)-5-((3-(4-nitrophenyl)-1-phenyl-1H-pyrazol-4-yl)methylene)-4-oxo-2-thioxothiazolidin-3-yl)benzamido)acetic acid (37°C, pH not specified in the publication) [Celestina 2020]; 0.00087 mM for 2-(4-((E)-5-((3-(3-chlorophenyl)-1-phenyl-1H-pyrazol-4-yl)methylene)-4-oxo-2-thioxothiazolidin-3-yl)benzamido)acetic acid (37°C, pH not specified in the publication) [Celestina 2020]; 0.0009 mM for 2-(4-((E)-5-((3-(3-bromophenyl)-1-phenyl-1H-pyrazol-4-yl)methylene)-4-oxo-2-thioxothiazolidin-3-yl)benzamido)acetic acid (37°C, pH not specified in the publication) [Celestina 2020]; 0.00098 mM for 2-(4-((E)-5-((3-(3-methoxyphenyl)-1-phenyl-1H-pyrazol-4-yl)methylene)-4-oxo-2-thioxothiazolidin-3-yl) benzamido)acetic acid (37°C, pH not specified in the publication) [Celestina 2020]; 0.0011 mM for 2-(4-((E)-5-((3-(4-methoxyphenyl)-1-phenyl-1H-pyrazol-4-yl)methylene)-4-oxo-2-thioxothiazolidin-3-yl) benzamido)acetic acid (37°C, pH not specified in the publication) [Celestina 2020]; 0.00112 mM for 2-(4-((E)-5-((3-(4-bromophenyl)-1-phenyl-1H-pyrazol-4-yl)methylene)-4-oxo-2-thioxothiazolidin-3-yl) benzamido) acetic acid (37°C, pH not specified in the publication) [Celestina 2020]; 0.00116 mM for 2-(4-((E)-4-oxo-5-((1,3-diphenyl-1H-pyrazol-4-yl)methylene)-2-thioxothiazolidin-3-yl)benzamido)acetic acid (37°C, pH not specified in the publication) [Celestina 2020]; 0.00136 mM for 2-(4-((E)-5-((3-(4-chlorophenyl)-1-phenyl-1H-pyrazol-4-yl)methylene)-4-oxo-2-thioxothiazolidin-3-yl)benzamido)acetic acid (37°C, pH not specified in the publication) [Celestina 2020]; 0.000076 mM for [2-[(2-cyanophenyl)methyl]-3-oxo-2,3-dihydro-5H-[1,2,4]triazino[5,6-b]indol-5-yl]acetic acid (pH not specified in the publication, temperature not specified in the publication) [Hlavac 2021]; 0.000139 mM for 2-[[5-(carboxymethyl)-3-oxo-3,5-dihydro-2H-[1,2,4]triazino[5,6-b]indol-2-yl]methyl]benzoic acid (pH not specified in the publication, temperature not specified in the publication) [Hlavac 2021]
IC50 in Rattus norvegicus: 0.000234 mM for [2-[(2-carbamoylphenyl)methyl]-3-oxo-2,3-dihydro-5H-[1,2,4]triazino[5,6-b]indol-5-yl]acetic acid (pH not specified in the publication, temperature not specified in the publication) [Hlavac 2021]; 0.000241 mM for (2-[[2-(hydroxymethyl)phenyl]methyl]-3-oxo-2,3-dihydro-5H-[1,2,4]triazino[5,6-b]indol-5-yl)acetic acid (pH not specified in the publication, temperature not specified in the publication) [Hlavac 2021]; 0.000043 mM for 2,2,2-trifluoro-1-[1-(1-hydroxy-1H-pyrazol-4-yl)-4-[4-(methylsulfanyl)benzoyl]-1H-pyrrol-2-yl]ethan-1-one (pH 7.4, 37°C) [Papastavrou 2017]; 0.000064 mM for 2,2,2-trifluoro-1-[1-(1-hydroxy-1H-pyrazol-4-yl)-4-(3-methoxybenzoyl)-1H-pyrrol-2-yl]ethan-1-one (pH 7.4, 37°C) [Papastavrou 2017]; 0.000073 mM for 2,2,2-trifluoro-1-[1-(1-hydroxy-1H-pyrazol-4-yl)-4-(4-methoxybenzoyl)-1H-pyrrol-2-yl]ethan-1-one (pH 7.4, 37°C) [Papastavrou 2017]; 0.000078 mM for 2,2,2-trifluoro-1-[4-(4-fluorobenzoyl)-1-(1-hydroxy-1H-pyrazol-4-yl)-1H-pyrrol-2-yl]ethan-1-one (pH 7.4, 37°C) [Papastavrou 2017]; 0.000094 mM for 2,2,2-trifluoro-1-[1-(1-hydroxy-1H-pyrazol-4-yl)-4-[4-(methanesulfonyl)benzoyl]-1H-pyrrol-2-yl]ethan-1-one (pH 7.4, 37°C) [Papastavrou 2017]; 0.00014 mM for 2,2,2-trifluoro-1-[4-(3-fluorobenzoyl)-1-(1-hydroxy-1H-pyrazol-4-yl)-1H-pyrrol-2-yl]ethan-1-one (pH 7.4, 37°C) [Papastavrou 2017]; 0.000242 mM for 1-[4-benzoyl-1-(1-hydroxy-1H-pyrazol-4-yl)-1H-pyrrol-2-yl]-2,2,2-trifluoroethan-1-one (pH 7.4, 37°C) [Papastavrou 2017]; 0.00025 mM for sorbinil (isoform ALR2, pH 7.4, 37°C) [Papastavrou 2017]; 0.00074 mM for 2,2,2-trifluoro-1-[1-(1-hydroxy-1H-pyrazol-4-yl)-4-(4-phenoxybenzoyl)-1H-pyrrol-2-yl]ethan-1-one (pH 7.4, 37°C) [Papastavrou 2017]; 0.056 mM for Valproic acid (isoform ALR1, pH 7.4, 37°C) [Papastavrou 2017]; 0.0075 mM for capsaicin (enzyme isolated from heart, pH 6.2, temperature not specified in the publication) [Alim 2017]; 0.367 mM for capsaicin (enzyme isolated from kidney, pH 6.2, temperature not specified in the publication) [Alim 2017]; 0.734 mM for capsaicin (enzyme isolated from liver, pH 6.2, temperature not specified in the publication) [Alim 2017]; 0.904 mM for capsaicin (enzyme isolated from brain, pH 6.2, temperature not specified in the publication) [Alim 2017]; 0.00056 mM for quercitrin (pH 7.0, 25°C) [Lee 2017]; 0.0006 mM for 3-O-caffeoylquinic acid (pH 7.0, 25°C) [Lee 2017]; 0.0002 mM for 2-(4-((Z)-5-(3-fluorobenzylidene)-4-oxo-2-thioxothiazolidin-3-yl)benzamido)acetic acid (pH 6.2, 37°C) [Celestina 2019]
IC50 in Rattus norvegicus: 0.0006 mM for 2-(4-((Z)-5-(3,4,5-trimethoxybenzylidene)4-oxo-2-thioxothiazolidin-3-yl)benzamido) acetic acid (pH 6.2, 37°C) [Celestina 2019]; 0.00118 mM for 2-(4-((Z)-5-(3-methoxybenzylidene)-4-oxo-2-thioxothiazolidin-3yl)benzamido)acetic acid (pH 6.2, 37°C) [Celestina 2019]; 0.0012 mM for 2-(4-((Z)-5-(4-nitrobenzylidene)4-oxo-2-thioxothiazolidin-3-yl)benzamido)acetic acid (pH 6.2, 37°C) [Celestina 2019]; 0.00127 mM for 2-(4-((Z)-5-(2,3-dichlorobenzylidene)4-oxo-2-thioxothiazolidin-3-yl)benzamido) acetic acid (pH 6.2, 37°C) [Celestina 2019]; 0.0013 mM for 2-(4-((Z)-5-(4-methoxybenzylidene)4-oxo-2-thioxothiazolidin-3-yl)benzamido)acetic acid (pH 6.2, 37°C) [Celestina 2019]; 0.00146 mM for 2-(4-((Z)-5-(3-bromobenzylidene)4-oxo-2-thioxothiazolidin-3-yl)benzamido)acetic acid (pH 6.2, 37°C) [Celestina 2019]; 0.00148 mM for 2-(4-((Z)-5-(2-methoxybenzylidene)-4-oxo-2-thioxothiazolidin-3-yl)benzamido)acetic acid (pH 6.2, 37°C) [Celestina 2019]; 0.0015 mM for 2-(4-((Z)-5-(4-bromobenzylidene)4-oxo-2-thioxothiazolidin-3-yl)benzamido)acetic acid (pH 6.2, 37°C) [Celestina 2019]; 0.00152 mM for 2-(4-(4-oxo-2-thioxothiazolidin-3-yl)benzamido)acetic acid (pH 6.2, 37°C) [Celestina 2019]; 0.0016 mM for 2-(4-((Z)-5-benzylidene-4-oxo-2-thioxothiazolidin-3-yl)benzamido)acetic acid (pH 6.2, 37°C) [Celestina 2019]; 0.00161 mM for 2-(4-((Z)-5-(3-nitrobenzylidene)4-oxo-2-thioxothiazolidin-3-yl)benzamido)acetic acid (pH 6.2, 37°C) [Celestina 2019]; 0.00162 mM for 2-(4-((Z)-5-(3-methylbenzylidene)4-oxo-2-thioxothiazolidin-3-yl)benzamido)acetic acid (pH 6.2, 37°C) [Celestina 2019]; 0.00164 mM for 2-(4-((Z)-5-(3-chlorobenzylidene)4-oxo-2-thioxothiazolidin-3-yl)benzamido)acetic acid (pH 6.2, 37°C) [Celestina 2019]; 0.00169 mM for 2-(4-((Z)-5-(2-nitrobenzylidene)4-oxo-2-thioxothiazolidin-3-yl)benzamido)acetic acid (pH 6.2, 37°C) [Celestina 2019]; 0.0018 mM for 2-(4-((Z)-5-(4-chlorobenzylidene)4-oxo-2-thioxothiazolidin-3-yl)benzamido)acetic acid (pH 6.2, 37°C) [Celestina 2019]; 0.00187 mM for 2-(4-((Z)-5-(4-fluorobenzylidene)-4-oxo-2-thioxothiazolidin-3-yl)benzamido)acetic acid (pH 6.2, 37°C) [Celestina 2019]; 0.002 mM for 2-(4-((Z)-5-(2-bromobenzylidene)-4-oxo-2-thioxothiazolidin-3-yl)benzamido)acetic acid (pH 6.2, 37°C) [Celestina 2019]; 0.002 mM for 2-(4-((Z)-5-(2-chlorobenzylidene)4-oxo-2-thioxothiazolidin-3-yl)benzamido)aceticacid (pH 6.2, 37°C) [Celestina 2019]; 0.00212 mM for 2-(4-((Z)-5-(2-fluorobenzylidene)-4-oxo-2-thioxothiazolidin-3-yl)benzamido)acetic acid (pH 6.2, 37°C) [Celestina 2019]
IC50 in Rattus norvegicus: 0.00215 mM for 2-(4-((Z)-5-(4-methylbenzylidene)4-oxo-2-thioxothiazolidin-3-yl)benzamido)acetic acid (pH 6.2, 37°C) [Celestina 2019]; 0.00234 mM for 2-(4-((Z)-5-(4-formylbenzylidene) 4-oxo-2-thioxothiazolidin-3-yl)benzamido)acetic acid (pH 6.2, 37°C) [Celestina 2019]; 0.00236 mM for 2-(4-((Z)-5-(2-methylbenzylidene)4-oxo-2-thioxothiazolidin-3-yl)benzamido)acetic acid (pH 6.2, 37°C) [Celestina 2019]
KM in Rattus norvegicus: 0.08 mM for DL-glyceraldehyde [Sato 1995]; 0.12 mM for DL-glyceraldehyde (recombinant from E. coli) [Sato 1995]; 13.5 mM for D-xylose [Sato 1995]; 13.9 mM for D-glucuronate (recombinant from E. coli) [Sato 1995]; 16.8 mM for D-xylose (recombinant from E. coli) [Sato 1995]; 19.2 mM for D-glucuronate [Sato 1995]; 78 mM for D-galactose (recombinant from E. coli) [Sato 1995]; 83 mM for D-galactose [Sato 1995]; 204 mM for D-glucose [Sato 1995]; 281 mM for D-glucose (recombinant from E. coli) [Sato 1995]; 0.19 mM for DL-glyceraldehyde (pH 6.2, 25°C, enzyme from ischemic heart) [Hwang 2002]; 0.2 mM for DL-glyceraldehyde (pH 6.2, 25°C, enzyme from normal heart) [Hwang 2002]; 28.9 mM for D-xylose (pH 6.2, 25°C, enzyme from normal heart) [Hwang 2002]; 29 mM for D-xylose (pH 6.2, 25°C, enzyme from ischemic heart) [Hwang 2002]; steady-state kinetics [Kaiserova 2006]; 0.071 mM for DL-glyceraldehyde (pH 6.0, 25°C, healthy heart) [Kaiserova 2006]; 0.0835 mM for DL-glyceraldehyde (pH 6.0, 25°C, ischemic heart) [Kaiserova 2006]; 0.0836 mM for DL-glyceraldehyde (pH 6.0, 25°C, healthy heart, in presence of DTT) [Kaiserova 2006]; 0.0934 mM for DL-glyceraldehyde (pH 6.0, 25°C, ischemic heart, in presence of DTT) [Kaiserova 2006]; 0.054 mM for NADPH (isoform ALR2, pH 6.2, 30°C) [Stefek 2008]; 0.585 mM for DL-glyceraldehyde (isoform ALR2, pH 6.2, 30°C) [Stefek 2008]; 0.0035 mM for 4-nitrobenzaldehyde (in 0.1 M potassium phosphate, pH 7.4) [Endo 2009b]; 0.005 mM for 1-nonanal (in 0.1 M potassium phosphate, pH 7.4) [Endo 2009b]; 0.0055 mM for 1-decanal (in 0.1 M potassium phosphate, pH 7.4) [Endo 2009b]; 0.0057 mM for 16-ketoestrone (in 0.1 M potassium phosphate, pH 7.4) [Endo 2009b]; 0.0065 mM for 2,3-heptanedione (in 0.1 M potassium phosphate, pH 7.4) [Endo 2009b]; 0.0095 mM for 21-Dehydrocortisol (in 0.1 M potassium phosphate, pH 7.4) [Endo 2009b]; 0.01 mM for 2-decenal (in 0.1 M potassium phosphate, pH 7.4) [Endo 2009b]; 0.012 mM for Pyridine-3-aldehyde (in 0.1 M potassium phosphate, pH 7.4) [Endo 2009b]; 0.014 mM for 2,3-Hexanedione (in 0.1 M potassium phosphate, pH 7.4) [Endo 2009b]; 0.014 mM for 1-octanal (in 0.1 M potassium phosphate, pH 7.4) [Endo 2009b]; 0.015 mM for 1-butanal (in 0.1 M potassium phosphate, pH 7.4) [Endo 2009b]; 0.016 mM for Phenylglyoxal (in 0.1 M potassium phosphate, pH 7.4) [Endo 2009b]; 0.017 mM for 2-nonenal (in 0.1 M potassium phosphate, pH 7.4) [Endo 2009b]; 0.02 mM for Pyridine-4-aldehyde (in 0.1 M potassium phosphate, pH 7.4) [Endo 2009b]
KM in Rattus norvegicus: 0.023 mM for 1-hexanal (in 0.1 M potassium phosphate, pH 7.4) [Endo 2009b]; 0.03 mM for 4-hydroxynonenal (in 0.1 M potassium phosphate, pH 7.4) [Endo 2009b]; 0.048 mM for 2,4-decadienal (in 0.1 M potassium phosphate, pH 7.4) [Endo 2009b]; 0.052 mM for 2-phenyl-2-propenal (in 0.1 M potassium phosphate, pH 7.4) [Endo 2009b]; 0.056 mM for phenyl-1,2-propanedione (in 0.1 M potassium phosphate, pH 7.4) [Endo 2009b]; 0.063 mM for benzaldehyde (in 0.1 M potassium phosphate, pH 7.4) [Endo 2009b]; 0.064 mM for 2,4-nonadienal (in 0.1 M potassium phosphate, pH 7.4) [Endo 2009b]; 0.069 mM for isatin (in 0.1 M potassium phosphate, pH 7.4) [Endo 2009b]; 0.07 mM for 3-deoxyglucosone (in 0.1 M potassium phosphate, pH 7.4) [Endo 2009b]; 0.073 mM for D-lactoaldehyde (in 0.1 M potassium phosphate, pH 7.4) [Endo 2009b]; 0.075 mM for 2-hexenal (in 0.1 M potassium phosphate, pH 7.4) [Endo 2009b]; 0.082 mM for 1-Decanol (in 0.1 M potassium phosphate, pH 7.4) [Endo 2009b]; 0.12 mM for acrolein (in 0.1 M potassium phosphate, pH 7.4) [Endo 2009b]; 0.2 mM for 2,3-Pentanedione (in 0.1 M potassium phosphate, pH 7.4) [Endo 2009b]; 0.2 mM for (1S)-Camphorquinone (in 0.1 M potassium phosphate, pH 7.4) [Endo 2009b]; 0.26 mM for methylglyoxal (in 0.1 M potassium phosphate, pH 7.4) [Endo 2009b]; 0.3 mM for 1-propanal (in 0.1 M potassium phosphate, pH 7.4) [Endo 2009b]; 0.31 mM for 3,4-hexanedione (in 0.1 M potassium phosphate, pH 7.4) [Endo 2009b]; 0.68 mM for 2,3-Butanedione (in 0.1 M potassium phosphate, pH 7.4) [Endo 2009b]; 0.74 mM for 1-nonanol (in 0.1 M potassium phosphate, pH 7.4) [Endo 2009b]; 0.78 mM for 2-phenyl-1-propanol (in 0.1 M potassium phosphate, pH 7.4) [Endo 2009b]; 0.97 mM for 1-Hexanol (in 0.1 M potassium phosphate, pH 7.4) [Endo 2009b]; 1.28 mM for Glyoxal (in 0.1 M potassium phosphate, pH 7.4) [Endo 2009b]; 1.5 mM for glycoaldehyde (in 0.1 M potassium phosphate, pH 7.4) [Endo 2009b]; 2 mM for DL-glyceraldehyde (in 0.1 M potassium phosphate, pH 7.4) [Endo 2009b]; 2.1 mM for benzyl alcohol (in 0.1 M potassium phosphate, pH 7.4) [Endo 2009b]; 63 mM for 1-butanol (in 0.1 M potassium phosphate, pH 7.4) [Endo 2009b]
kcat in Rattus norvegicus: 0.002 s-1 for Pyridine-3-methanol (in 0.1 M potassium phosphate, pH 7.4) [Endo 2009b]; 0.003 s-1 for (S)-1-tetralol (in 0.1 M potassium phosphate, pH 7.4) [Endo 2009b]; 0.007 s-1 for (S)-1-indanol (in 0.1 M potassium phosphate, pH 7.4) [Endo 2009b]; 0.012 s-1 for 2-phenyl-1-propanol (in 0.1 M potassium phosphate, pH 7.4) [Endo 2009b]; 0.023 s-1 for 1-Decanol (in 0.1 M potassium phosphate, pH 7.4) [Endo 2009b]; 0.0383 s-1 for benzyl alcohol (in 0.1 M potassium phosphate, pH 7.4) [Endo 2009b]; 0.062 s-1 for 1-nonanol (in 0.1 M potassium phosphate, pH 7.4) [Endo 2009b]; 0.068 s-1 for 1-Hexanol (in 0.1 M potassium phosphate, pH 7.4) [Endo 2009b]; 0.13 s-1 for 1-propanal (in 0.1 M potassium phosphate, pH 7.4) [Endo 2009b]; 0.137 s-1 for 1-butanol (in 0.1 M potassium phosphate, pH 7.4) [Endo 2009b]; 0.145 s-1 for 2-decenal (in 0.1 M potassium phosphate, pH 7.4) [Endo 2009b]; 0.155 s-1 for 2-nonenal (in 0.1 M potassium phosphate, pH 7.4) [Endo 2009b]; 0.183 s-1 for 4-hydroxynonenal (in 0.1 M potassium phosphate, pH 7.4) [Endo 2009b]; 0.183 s-1 for 16-ketoestrone (in 0.1 M potassium phosphate, pH 7.4) [Endo 2009b]; 0.2 s-1 for Glyoxal (in 0.1 M potassium phosphate, pH 7.4) [Endo 2009b]; 0.2 s-1 for glycoaldehyde (in 0.1 M potassium phosphate, pH 7.4) [Endo 2009b]; 0.2 s-1 for 3-deoxyglucosone (in 0.1 M potassium phosphate, pH 7.4) [Endo 2009b]; 0.2 s-1 for 2,4-decadienal (in 0.1 M potassium phosphate, pH 7.4) [Endo 2009b]; 0.2 s-1 for 21-Dehydrocortisol (in 0.1 M potassium phosphate, pH 7.4) [Endo 2009b]; 0.2 s-1 for 2,4-nonadienal (in 0.1 M potassium phosphate, pH 7.4) [Endo 2009b]; 0.233 s-1 for 3,4-hexanedione (in 0.1 M potassium phosphate, pH 7.4) [Endo 2009b]; 0.25 s-1 for 2,3-Hexanedione (in 0.1 M potassium phosphate, pH 7.4) [Endo 2009b]; 0.27 s-1 for acrolein (in 0.1 M potassium phosphate, pH 7.4) [Endo 2009b]; 0.283 s-1 for isatin (in 0.1 M potassium phosphate, pH 7.4) [Endo 2009b]; 0.283 s-1 for D-lactoaldehyde (in 0.1 M potassium phosphate, pH 7.4) [Endo 2009b]; 0.333 s-1 for 2,3-Butanedione (in 0.1 M potassium phosphate, pH 7.4) [Endo 2009b]; 0.333 s-1 for (1S)-Camphorquinone (in 0.1 M potassium phosphate, pH 7.4) [Endo 2009b]; 0.35 s-1 for 1-decanal (in 0.1 M potassium phosphate, pH 7.4) [Endo 2009b]; 0.383 s-1 for 2,3-Pentanedione (in 0.1 M potassium phosphate, pH 7.4) [Endo 2009b]; 0.383 s-1 for phenyl-1,2-propanedione (in 0.1 M potassium phosphate, pH 7.4) [Endo 2009b]; 0.42 s-1 for benzaldehyde (in 0.1 M potassium phosphate, pH 7.4) [Endo 2009b]
kcat in Rattus norvegicus: 0.42 s-1 for Phenylglyoxal (in 0.1 M potassium phosphate, pH 7.4) [Endo 2009b]; 0.43 s-1 for methylglyoxal (in 0.1 M potassium phosphate, pH 7.4) [Endo 2009b]; 0.43 s-1 for 2-phenyl-2-propenal (in 0.1 M potassium phosphate, pH 7.4) [Endo 2009b]; 0.52 s-1 for Pyridine-3-aldehyde (in 0.1 M potassium phosphate, pH 7.4) [Endo 2009b]; 0.57 s-1 for 4-nitrobenzaldehyde (in 0.1 M potassium phosphate, pH 7.4) [Endo 2009b]; 0.57 s-1 for 1-nonanal (in 0.1 M potassium phosphate, pH 7.4) [Endo 2009b]; 0.583 s-1 for DL-glyceraldehyde (in 0.1 M potassium phosphate, pH 7.4) [Endo 2009b]; 0.6 s-1 for 2,3-heptanedione (in 0.1 M potassium phosphate, pH 7.4) [Endo 2009b]; 0.63 s-1 for Pyridine-4-aldehyde (in 0.1 M potassium phosphate, pH 7.4) [Endo 2009b]; 0.67 s-1 for 2-hexenal (in 0.1 M potassium phosphate, pH 7.4) [Endo 2009b]; 0.67 s-1 for 1-butanal (in 0.1 M potassium phosphate, pH 7.4) [Endo 2009b]; 0.7 s-1 for 1-octanal (in 0.1 M potassium phosphate, pH 7.4) [Endo 2009b]; 0.75 s-1 for 1-hexanal (in 0.1 M potassium phosphate, pH 7.4) [Endo 2009b]
Specific activity in Rattus norvegicus: 1.2 µmol/min/mg (healthy lens) [Srivastava 2005]; 19.2 µmol/min/mg (diabetic lens) [Srivastava 2005]; enzyme activity, and sorbitol, glucose, and fructose contents in renal cortex of control and streptozotocin-diabetic rats, determination of nitrotyrosine in control and diabetic kidney, overview [Drel 2006]
Function in Rattus norvegicus: physiological function (the enzyme and AGE-RAGE pathways, involving advanced glycation endproducts and their a soluble form of the chief signal transduction receptors, play central roles in the pathogenesis of vascular dysfunction in aging rats. Significant increases in aldose reductase expression and activity in aged rat vasculature linked to endothelial dysfunction may be mitigated, at least in part, via aldose reductase inhibitors and that aging-linked increased flux via aldose reductase generates advanced glycation endproducts, species which transduce endothelial injury consequent to their interaction with RAGE, the soluble form of the chief signal transduction receptors of advanced glycation products) [Hallam 2010]; physiological function (high sugar levels found in diabetic cataract cause the opacification of lenses by osmotic changes induced via the aldose reductase-mediated polyol pathway) [Kim 2010]; inhibition of the enzyme prevents 4-hydroxy-trans-2-nonenal-and glutathione-4-hydroxy-trans-2-nonenal-induced E2F-1 expression [Tammali 2010]; physiological function (aldose reductase is involved in the polyol pathway, and regulates vascular smooth muscle cell proliferation by modulating G1/S phase transition of cell cycle. It prevents high glucose- or TNFalpha-induced vascular smooth muscle cell proliferation by accumulating the cells in the G1 phase) [Tammali 2010]; metabolism (aldose reductase is the first enzyme in the polyol pathway and reduces glucose to sorbitol utilizing NADPH as a cofactor. Sorbitol is then metabolized to fructose by sorbitol dehydrogenase) [Obrosova 2010]; physiological function (aldose reductase inhibition reduces sorbitol accumulation and cell death in ischemia-reperfusion injury in the retina, phenotype, overview) [Obrosova 2010]; metabolism (aldose reductase is the key enzyme in the polyol pathway) [Xu 2010]; physiological function (the enzyme is involved in sorbitol accumulation in red blood cells after peroxide, e.g. 2,2'-azobis(2-amidinopropane) hydrochloride and tert-butyl hydroperoxide, induced hemolysis, overview) [Stefek 2011]; metabolism (the enzyme catalyzes the first step in the polyol pathway of glucose metabolism) [Yang 2012]; metabolism (the enzyme is the first and rate-limiting enzyme in the polyol pathway where it catalyzes the reduction of glucose to sorbitol) [Zheng 2012a]; evolution (aldose reductase (ALR2) is a member of aldo-keto reductase superfamily) [Hussain 2014]; metabolism (ALR2 is the first rate-determining enzyme in the polyol pathway and catalyzes the reduction of glucose to sorbitol in the presence of NADPH as a cofactor. Sorbitol is in turn converted into fructose with accompanied reduction of NAD+ by sorbitol dehydrogenase. Under normal circumstances, glucose is predominantly converted to glucose-6-phosphate by hexokinase and then enters the glycolytic pathway, whereas only a small amount of glucose is metabolized through the polyol pathway due to a relatively low affinity of ALR2 for this substrate. During hyperglycemia, the polyol metabolic pathway is activated and the increased flux of glucose through the polyol pathway triggers the accumulation of sorbitol, which mainly happens in tissues demonstrating insulin-independent uptake of glucose, such as lens, kidney, retina, and peripheral nerves) [Qin 2015]
Function in Rattus norvegicus: malfunction (inhibition of the enzyme causes advanced glycation end products formation) [Lee 2016]
Expression in Rattus norvegicus: up-regulated (upregulation of the aldose reductase pathway with aging) [Hallam 2010]

References:
[Sato 1995] Sato, S.; Old, S.; Carper, D.; Kador, P.F. Purification and characterization of recombinant human placental and rat lens aldose reductases expressed in Escherichia coli (1995), Adv. Exp. Med. Biol., 5, 259-268.
[Hwang 2002] Hwang, Y.C.; Sato, S.; Tsai, J.Y.; Yan, S.; Bakr, S.; Zhang, H.; Oates, P.J.; Ramasamy, R. Aldose reductase activation is a key component of myocardial response to ischemia (2002), FASEB J., 16, 243-245.
[Srivastava 2005] Srivastava, S.; Tammali, R.; Chandra, D.; Greer, D.A.; Ramana, K.V.; Bhatnagar, A.; Srivastava, S.K. Regulation of lens aldose reductase activity by nitric oxide (2005), Exp. Eye Res., 81, 664-672.
[Drel 2006] Drel, V.R.; Pacher, P.; Stevens, M.J.; Obrosova, I.G. Aldose reductase inhibition counteracts nitrosative stress and poly(ADP-ribose) polymerase activation in diabetic rat kidney and high-glucose-exposed human mesangial cells (2006), Free Radic. Biol. Med., 40, 1454-1465.
[Kaiserova 2006] Kaiserova, K.; Srivastava, S.; Hoetker, J.D.; Awe, S.O.; Tang, X.L.; Cai, J.; Bhatnagar, A. Redox activation of aldose reductase in the ischemic heart (2006), J. Biol. Chem., 281, 15110-15120.
[Stefek 2008] Stefek, M.; Snirc, V.; Djoubissie, P.O.; Majekova, M.; Demopoulos, V.; Rackova, L.; Bezakova, Z.; Karasu, C.; Carbone, V.; El-Kabbani, O. Carboxymethylated pyridoindole antioxidants as aldose reductase inhibitors: Synthesis, activity, partitioning, and molecular modeling (2008), Bioorg. Med. Chem., 16, 4908-4920.
[Endo 2009b] Endo, S.; Matsunaga, T.; Mamiya, H.; Hara, A.; Kitade, Y.; Tajima, K.; El-Kabbani, O. Characterization of a rat NADPH-dependent aldo-keto reductase (AKR1B13) induced by oxidative stress (2009), Chem. Biol. Interact., 178, 151-157.
[Hallam 2010] Hallam, K.M.; Li, Q.; Ananthakrishnan, R.; Kalea, A.; Zou, Y.S.; Vedantham, S.; Schmidt, A.M.; Yan, S.F.; Ramasamy, R. Aldose reductase and AGE-RAGE pathways: central roles in the pathogenesis of vascular dysfunction in aging rats (2010), Aging Cell, 9, 776-784.
[Kim 2010] Kim, N.H.; Kim, Y.S.; Lee, Y.M.; Jang, D.S.; Kim, J.S. Inhibition of aldose reductase and xylose-induced lens opacity by puerariafuran from the roots of Pueraria lobata (2010), Biol. Pharm. Bull., 33, 1605-1609.
[Tammali 2010] Tammali, R.; Saxena, A.; Srivastava, S.K.; Ramana, K.V. Aldose reductase regulates vascular smooth muscle cell proliferation by modulating G1/S phase transition of cell cycle (2010), Endocrinology, 151, 2140-2150.
[Obrosova 2010] Obrosova, I.G.; Maksimchyk, Y.; Pacher, P.; Agardh, E.; Smith, M.L.; El-Remessy, A.B.; Agardh, C.D. Evaluation of the aldose reductase inhibitor fidarestat on ischemia-reperfusion injury in rat retina (2010), Int. J. Mol. Med., 26, 135-142.
[Xu 2010] Xu, Z.; Yang, H.; Zhou, M.; Feng, Y.; Jia, W. Inhibitory effect of total lignan from fructus Arctii on aldose reductase (2010), Phytother. Res., 24, 472-473.
[Stefek 2011] Stefek, M.; Tsantili-Kakoulidou, A.; Milackova, I.; Juskova, M.; Snirc, V.; Triantos, N. (2-Benzyl-2,3,4,5-tetrahydro-1H-pyrido[4,3-b]indol-8-yl)-acetic acid: an aldose reductase inhibitor and antioxidant of zwitterionic nature (2011), Bioorg. Med. Chem., 19, 7181-7185.
[Yang 2012] Yang, Y.; Zhang, S.; Wu, B.; Ma, M.; Chen, X.; Qin, X.; He, M.; Hussain, S.; Jing, C.; Ma, B.; Zhu, C. An efficient synthesis of quinoxalinone derivatives as potent inhibitors of aldose reductase (2012), ChemMedChem, 7, 823-835.
[Zheng 2012a] Zheng, X.; Zhang, L.; Chen, W.; Chen, Y.; Xie, W.; Hu, X. Partial inhibition of aldose reductase by nitazoxanide and its molecular basis (2012), ChemMedChem, 7, 1921-1923.
[Ramunno 2012] Ramunno, A.; Cosconati, S.; Sartini, S.; Maglio, V.; Angiuoli, S.; La Pietra, V.; Di Maro, S.; Giustiniano, M.; La Motta, C.; Da Settimo, F.; Marinelli, L.; Novellino, E. Progresses in the pursuit of aldose reductase inhibitors: the structure-based lead optimization step (2012), Eur. J. Med. Chem., 51, 216-226.
[Hussain 2014] Hussain, S.; Parveen, S.; Hao, X.; Zhang, S.; Wang, W.; Qin, X.; Yang, Y.; Chen, X.; Zhu, S.; Zhu, C.; Ma, B. Structure-activity relationships studies of quinoxalinone derivatives as aldose reductase inhibitors (2014), Eur. J. Med. Chem., 80, 383-392.
[Qin 2015] Qin, X.; Hao, X.; Han, H.; Zhu, S.; Yang, Y.; Wu, B.; Hussain, S.; Parveen, S.; Jing, C.; Ma, B.; Zhu, C. Design and synthesis of potent and multifunctional aldose reductase inhibitors based on quinoxalinones (2015), J. Med. Chem., 58, 1254-1267.
[Lee 2016] Lee, I.S.; Kim, Y.J.; Jung, S.H.; Kim, J.H.; Kim, J.S. Flavonoids from Litsea japonica inhibit AGEs formation and rat lense aldose reductase in vitro and vessel dilation in zebrafish (2016), Planta Med., 83, 318-325.
[Celestina 2020] Celestina, S.; Sundaram, K.; Ravi, S. In vitro studies of potent aldose reductase inhibitors Synthesis, characterization, biological evaluation and docking analysis of rhodanine-3-hippuric acid derivatives (2020), Bioorg. Chem., 97, 103640 .
[Hlavac 2021] Hlavac, M.; Kovacikova, L.; Soltesova Prnova, M.; Addova, G.; Hanquet, G.; Stefek, M.; Bohac, A. Novel substituted N-benzyl(oxotriazinoindole) inhibitors of aldose reductase exploiting ALR2 unoccupied interactive pocket (2021), Bioorg. Med. Chem., 29, 115885 .
[Papastavrou 2017] Papastavrou, N.; Chatzopoulou, M.; Ballekova, J.; Cappiello, M.; Moschini, R.; Balestri, F.; Patsilinakos, A.; Ragno, R.; Stefek, M.; Nicolaou, I. Enhancing activity and selectivity in a series of pyrrol-1-yl-1-hydroxypyrazole-based aldose reductase inhibitors The case of trifluoroacetylation (2017), Eur. J. Med. Chem., 130, 328-335 .
[Alim 2017] Alim, Z.; Kilinc, N.; Sengul, B.; Beydemir, S. Mechanism of capsaicin inhibition of aldose reductase activity (2017), J. Biochem. Mol. Toxicol., 31, e21898 .
[Lee 2017] Lee, H.E.; Kim, J.A.; Whang, W.K. Chemical constituents of smilax China l. stems and their inhibitory activities against glycation, aldose reductase, alpha-glucosidase, and lipase (2017), Molecules, 22, 451 .
[Celestina 2019] Celestina, S.K.; Sundaram, K.; Ravi, S. Novel derivatives of rhodanine-3-hippuric acid as active inhibitors of aldose reductase synthesis, biological evaluation, and molecular docking analysis (2019), Russ. J. Bioorg. Chem., 45, 405-415 .